Glycan: nLc6Cer
KEGG glycan G00067
Also called: i-antigen; (Gal)3 (Glc)1 (GlcNAc)2 (Cer)1

## Properties
Mass: 1055 (Cer)
Composition: (Gal)3 (Glc)1 (GlcNAc)2 (Cer)1

## Pathways
Glycosphingolipid biosynthesis - lacto and neolacto series (map00601)
Metabolic pathways (map01100)

## Networks
Blood group carbohydrate antigen biosynthesis (nt06035)

## Classification
Lipids > SP  Sphingolipids > SP05 Neutral glycosphingolipids > SP0505 Galbeta1-4GlcNAcbeta1-3Galbeta1-4Glc- (Neolacto series)
Blood groups and carbohydrate antigens [br08110.html] > Ii blood group
Glycan epitopes [br08111.html]
